Curated chemical-gene interactions, Comparative Toxicogenomics Database
Organism: Danio rerio

The compound results in decreased expression of mRNA:
- abcb5, abcc1, fabp2, gstp1.1, sod1 (PMID 29774767)

The compound results in increased expression of protein:
- gpt (PMID 29774767)

Effects on cell and tissue processes:
- the compound affects larval development (PMID 29774767)
- [the compound affects larval development] which results in decreased swim bladder development (PMID 29774767)

Compound: angelicin (MeSH C011659)
